MNXR192691: 4-amino-4-deoxyprephenate:NAD+ oxidoreductase (decarboxylating)

Reaction: NADH (MNXM10) + CO2 (MNXM13) + 2 H(+) (MNXM1) + 3-(4-aminophenyl)pyruvate (MNXM746953) = 4-Amino-4-deoxyprephenate (MNXM814750) + NAD(+) (MNXM8)
Mass and charge balanced.
Compounds:
- NADH (MNXM10; chebi:57945), C21H27N7O14P2, charge -2, SMILES NC(=O)C1=CN([C@@H]2O[C@H](COP(=O)([O-])OP(=O)([O-])OC[C@H]3O[C@@H](N4C=NC5=C4N=CN=C5N)[C@H](O)[C@@H]3O)[C@@H](O)[C@H]2O)C=CC1
- CO2 (MNXM13; chebi:16526), CO2, charge 0, SMILES O=C=O
- H(+) (MNXM1; mnx:PROTON), H, charge 1, SMILES [H+]
- 3-(4-aminophenyl)pyruvate (MNXM746953; chebi:143071), C9H8NO3, charge -1, SMILES NC1=CC=C(CC(=O)C(=O)[O-])C=C1
- 4-Amino-4-deoxyprephenate (MNXM814750; keggC:C22210), C10H11NO5, charge 0, SMILES N[C@H]1C=C[C@](CC(=O)C(=O)O)(C(=O)O)C=C1
- NAD(+) (MNXM8; chebi:57540), C21H26N7O14P2, charge -1, SMILES NC(=O)C1=CC=C[N+]([C@@H]2O[C@H](COP(=O)([O-])OP(=O)([O-])OC[C@H]3O[C@@H](N4C=NC5=C4N=CN=C5N)[C@H](O)[C@@H]3O)[C@@H](O)[C@H]2O)=C1
EC numbers: 1.3.1.121 (4-amino-4-deoxyprephenate dehydrogenase)

The same reaction in each source database:
- KEGG R12523 (4-amino-4-deoxyprephenate:NAD+ oxidoreductase (decarboxylating)): 4-Amino-4-deoxyprephenate + NAD+ <=> 3-(4-Aminophenyl)pyruvate + NADH + CO2 + H+
